Complex: FMR1-FXR2 RNA-binding complex
Organism: Homo sapiens
Complex Portal accession: CPX-8322
Assembly: Heterodimer

mRNA binding complex that play a critical role in mRNA metabolism, regulating alternative mRNA splicing, mRNA stability, mRNA dendritic transport and postsynaptic local protein synthesis of target mRNAs. Undergoes liquid-liquid phase separation on binding to target mRNAs leading to their assembly into cytoplasmic membrane‐less ribonucleoprotein stress granules that both concentrates mRNAs with associated regulatory factors and also sequesters them in the cytoplasm preventing nuclear functions such as alternative splicing, transcriptional regulation or mRNA processing.

Gene Ontology: cytoplasmic stress granule (GO:0010494); mRNA binding (GO:0003729); regulation of mRNA metabolic process (GO:1903311)

Components:
FXR2 (RNA-binding protein FXR2, UniProt P51116), 1 copy
FMR1 (Fragile X messenger ribonucleoprotein 1, UniProt Q06787), 1 copy

Evidence: biological system reconstruction evidence based on paralogy evidence used in manual assertion (ECO:0005546)
References: PMID 17850748, PMID 32878499, PMID 30765518, PMID 7489725